trichloroethene,NADH:oxygen oxidoreductase (formate-forming)
KEGG reaction R09152

[Equation]
Trichloroethene + Oxygen + 2 H2O + NADH + H+ <=> 2 Formate + 3 Hydrochloric acid + NAD+

[Compounds]
- H2O (C00001, H2O)
- NAD+ (C00003, C21H28N7O14P2)
- NADH (C00004, C21H29N7O14P2)
- Oxygen (C00007, O2)
- Formate (C00058, CH2O2)
- H+ (C00080, H)
- Hydrochloric acid (C01327, HCl)
- Trichloroethene (C06790, C2HCl3)

[Substrate-product pairs]
- Formate / Trichloroethene (RC03012)
- Formate / Trichloroethene (RC03013)

[Pathways]
- Chloroalkane and chloroalkene degradation (map00625)
- Microbial metabolism in diverse environments (map01120)

[Enzymes]
- toluene dioxygenase (EC 1.14.12.11)

[Orthologs]
- benzene/toluene/chlorobenzene dioxygenase subunit alpha (todC1, bedC1, K03268)
- benzene/toluene/chlorobenzene dioxygenase subunit beta (todC2, bedC2, K16268)
- benzene/toluene/chlorobenzene dioxygenase ferredoxin component (todB, tcbAc, K18089)
- benzene/toluene/chlorobenzene dioxygenase ferredoxin reductase component (todA, tcbAd, K18090)

[Comment]
- dioxygenase (distinct from R09141+R09145)
- requiring ferredoxin and ferredoxin reductase (ec 1.18.1.3)
